Organism: Homo sapiens
Source: CollecTRI2
Regulator class: DNA-binding transcription factor
Content: signed links from curated resources and from text mining of abstracts (ExTRI2); counts in brackets are statements of an increase or a decrease

Activated targets (4):
- BAX (BCL2 associated X, apoptosis regulator): ExTRI2 (4 up, 0 down); PMID 25360542, 31410110, 33815590
- CASP3 (caspase 3): ExTRI2; PMID 25360542
- CDKN1A (cyclin dependent kinase inhibitor 1A): ExTRI2 (3 up, 0 down); PMID 31410110, 33815590
- TP53 (tumor protein p53): ExTRI2 (2 up, 0 down); PMID 25360542, 31410110

Regulator: ZFP82 (ZFP82 zinc finger protein)
